Reaction: choline,reduced-ferredoxin:oxygen oxidoreductase
KEGG reaction R05739

[Equation]
Choline + Oxygen + 2 Reduced ferredoxin + 2 H+ <=> Betaine aldehyde hydrate + H2O + 2 Oxidized ferredoxin

[Compounds]
  H2O (C00001, H2O)
  Oxygen (C00007, O2)
  H+ (C00080, H)
  Choline (C00114, C5H14NO)
  Reduced ferredoxin (C00138)
  Oxidized ferredoxin (C00139)
  Betaine aldehyde hydrate (C07345, C5H14NO2)

[Substrate-product pairs]
  Choline / Betaine aldehyde hydrate (RC01461)

[Enzymes]
  choline monooxygenase (EC 1.14.15.7)

[Cross-references]
  RHEA: 17772
